LysR family transcriptional regulator, transcriptional activator of nodD3 and syrA
KEGG ortholog K25882
Symbol: syrM

[Functional classification]
KEGG Orthology (KO) > Brite Hierarchies > Protein families: genetic information processing > Transcription factors
Transcription factors > Prokaryotic type > Helix-turn-helix > LysR family

[Cross-references]
COG: COG0583

[References]
Barnett MJ and Long SR. The Sinorhizobium meliloti SyrM regulon: effects on global gene expression are mediated by syrA and nodD3. J Bacteriol 197:1792-806 (2015) doi:10.1128/JB.02626-14
Barnett MJ and Long SR. DNA sequence and translational product of a new nodulation-regulatory locus: syrM has sequence similarity to NodD proteins. J Bacteriol 172:3695-700 (1990) PMID:2361944
